Gabrb3 mouse 2
GO-CAM causal activity model. Organism: Mus musculus, Rattus norvegicus.

Activities:
1. activity of Gabrb3 [direct assay, mutant phenotype: PMID 12672542, PMID 17156762, PMID 19555700, PMID 19846622, PMID 20699105, PMID 21735059, PMID 21813630, PMID 22114279, PMID 23436806, PMID 26627235, PMID 27077953, PMID 27293187, PMID 28009282, PMID 29706582, PMID 31920516, PMID 32467926]
   is causally upstream of or within step 6 (dendrite morphogenesis) [mutant phenotype: PMID 17156762] (pericoerulear dendritic zone of the LC was found to be significantly enlarged in gabrb3(-/-) mice); step 5 (obsolete noradrenergic neuron differentiation involved in brainstem development) [mutant phenotype: PMID 17156762] (pericoerulear dendritic zone of the LC was found to be significantly enlarged in gabrb3(-/-) mice); motor behavior [mutant phenotype: PMID 17156762, PMID 20699105] (poor performance on the wire hanging task); neuromuscular process controlling posture [mutant phenotype: PMID 17156762] (significant increase in stretch-attend posturing); adult behavior [mutant phenotype: PMID 29391390] (gabrb3(-/-) mice exhibited significantly less marble burying behavior, a method commonly used to assess obsessive-compulsive behavior; seizure types and behavioural abnormalities ; PMID:32467926); response to anesthetic [mutant phenotype: PMID 19555700, PMID 21735059, PMID 21813630] (PMID:21813630 - forebrain); inhibitory postsynaptic potential [mutant phenotype: PMID 32467926] (cortical neurons in thalamocortical slices from knock-in mice had reduced miniature inhibitory post-synaptic current amplitude); sensory perception of temperature stimulus [mutant phenotype: PMID 20699105]; sensory perception of touch [mutant phenotype: PMID 20699105, PMID 27293187] (peripheral somatosensory neurons ; PMID:27293187); startle response [mutant phenotype: PMID 20699105]; regulation of dopamine receptor signaling pathway [mutant phenotype: PMID 22114279]; learning [mutant phenotype: PMID 22114279] (appetitive learning and risk preference PMID:22114279); response to morphine [mutant phenotype: PMID 22114279]; neuron projection morphogenesis [mutant phenotype: PMID 26627235] (abnormal hippocampus neuron morphology ; abnormal dentate gyrus neuron dendrite morphology; PMID:26627235); step 4 (excitatory postsynaptic potential) [mutant phenotype: PMID 26627235] (abnormal excitatory postsynaptic currents); step 3 (inhibitory postsynaptic potential) [mutant phenotype: PMID 26627235] (increased amplitude of inhibitory postsynaptic currents in dentate gyrus granule cells); exploration behavior [mutant phenotype: PMID 23436806]; response to acid chemical [mutant phenotype: PMID 26627235]; dendritic spine organization [mutant phenotype: PMID 26627235]; social behavior [mutant phenotype: PMID 26627235, PMID 27293187] (somatosensory neurons during development ; PMID:27293187); psychomotor behavior [mutant phenotype: PMID 26627235]; response to L-glutamate [mutant phenotype: PMID 27077953] (PMID:27077953 ; cerebellar nuclei ; males); eye pigmentation [mutant phenotype: PMID 28009282] (nearly complete loss of retinal pigmentation due to atrophied melanosomes, as evidenced by electron microscopy); inhibitory chemical synaptic transmission [mutant phenotype: PMID 29706582] (PV interneurons); response to wounding [direct assay: PMID 31920516] (spinal nerve ligation ; mRNA and protein expression of Gabrb3 were significantly upregulated)
   is causally upstream of or within, positive effect (+) step 2 (chemical synaptic transmission) [mutant phenotype: PMID 19846622]; negative regulation of synaptic transmission, GABAergic [mutant phenotype: PMID 19846622]; inhibitory postsynaptic potential [mutant phenotype: PMID 19846622]

2. chemical synaptic transmission
   abnormal CNS synaptic transmission

3. inhibitory postsynaptic potential
   part of: chemical synaptic transmission [PMID 26627235]

4. excitatory postsynaptic potential
   part of: chemical synaptic transmission [PMID 26627235]

5. obsolete noradrenergic neuron differentiation involved in brainstem development
   part of: brainstem development [PMID 17156762]

6. dendrite morphogenesis
   part of: brainstem development [PMID 17156762]

7. activity of Gabrb3 [mutant phenotype: PMID 19846622]
   occurs in: pyramidal neuron [PMID 19846622]
   is causally upstream of or within, positive effect (+) inhibitory postsynaptic potential [mutant phenotype: PMID 19846622]; negative regulation of synaptic transmission, GABAergic [mutant phenotype: PMID 19846622]; excitatory postsynaptic potential [mutant phenotype: PMID 19846622]; postsynaptic signal transduction [mutant phenotype: PMID 19846622]

8. activity of Mecp2 [mutant phenotype: PMID 15615769]
   occurs in: brain [PMID 12672542]
   is causally upstream of or within, positive effect (+) step 9 (gene expression) [mutant phenotype: PMID 15615769]

9. gene expression
   input: Gabrb3 [PMID 15615769]; Ube3a [PMID 15615769]

10. activity of En2 [mutant phenotype: PMID 26559723]
   occurs in: hippocampus [PMID 26559723]
   is causally upstream of or within step 11 (gene expression) [mutant phenotype: PMID 26559723]

11. gene expression
   input: Fmr1 [PMID 26559723]; Grm5 [PMID 26559723]; Gabrb3 [PMID 26559723]

12. activity of Mecp2 [mutant phenotype: PMID 27293187]
   is causally upstream of or within sensory perception of touch [mutant phenotype: PMID 17021187] (PMID:27293187 ; peripheral somatosensory neurons); social behavior [mutant phenotype: PMID 17021187] (somatosensory neurons during development ; PMID:27293187)

13. activity of Ulk4 [mutant phenotype: PMID 29391390]
   is causally upstream of or within adult behavior [mutant phenotype: PMID 29391390] (anxiety-like behavioral phenotype); gene expression [mutant phenotype: PMID 29391390] (marked reduction of GABAergic neuronal subtypes, including Pvalb, Sst, Cck, Npy, and Nos3, as well as significant upregulation of GABA receptors, including Gabra1, Gabra3, Gabra4, Gabra5, and Gabrb3)

14. activity of En2 [mutant phenotype: PMID 32244845]
   occurs in: forebrain [PMID 32244845]
   is causally upstream of or within step 15 (gene expression) [mutant phenotype: PMID 32244845]

15. gene expression
   input: Gabrb3 [PMID 32244845]

16. activity of Gabrb3 [direct assay: PMID 23763370]
   occurs in: hippocampus [PMID 23763370]
   is causally upstream of or within response to ethanol [direct assay: PMID 23763370]

17. activity of Gabrb3 [mutant phenotype: PMID 15878204]
   occurs in: brain [PMID 15878204]
   part of: genomic imprinting [PMID 15878204]

18. signaling receptor binding, enabled by Gabrb3 [mutant phenotype: PMID 12672542]
   input: GABA-A receptor complex [PMID 12672542]

19. activity of Gabrb3 [mutant phenotype: PMID 15976219]
   is causally upstream of or within righting reflex [mutant phenotype: PMID 15976219] (Mice bearing an N265M beta3 subunit point mutation in GABA(A) receptors have a markedly decreased sensitivity to loss of righting reflexes induced by etomidate over a range of doses)

20. activity of Gabrb2 [mutant phenotype: PMID 17021187]
   is causally upstream of or within step 26 (inner ear auditory receptor cell differentiation) [mutant phenotype: PMID 17021187]

21. activity of Gabrb3 [direct assay: PMID 22531784, PMID 24894704]
   occurs in: synapse [PMID 24894704]

22. activity of Gphn [direct assay: PMID 24894704]
   occurs in: synapse [PMID 24894704]

23. activity of Shank3 [mutant phenotype: PMID 27293187]
   is causally upstream of or within sensory perception of touch [mutant phenotype: PMID 27293187] (deletion in somatosensory neurons during development ; PMID:27293187)

24. activity of Gabrb3 [mutant phenotype: PMID 17021187]
   is causally upstream of or within step 26 (inner ear auditory receptor cell differentiation) [mutant phenotype: PMID 17021187]

25. activity of Gabra5 [mutant phenotype: PMID 17021187]
   is causally upstream of or within step 26 (inner ear auditory receptor cell differentiation) [mutant phenotype: PMID 17021187]

26. inner ear auditory receptor cell differentiation
   part of: cochlea development [PMID 17021187]

27. activity of Gabrb3 [direct assay: PMID 22531784, PMID 24894704]
   occurs in: cell surface [PMID 24894704]

28. activity of Fmr1 [mutant phenotype: PMID 27293187]

29. histamine binding, enabled by Gabrb3 [direct assay: PMID 22531219, PMID 27140694]

Gene products: En2, Fmr1, Gabra5, Gabrb2, Gabrb3, Gphn, Grm5, Mecp2, Shank3, Ube3a, Ulk4